Olfr1510 (MGI:MGI:3031344)
GO-CAM causal activity model. Organism: Mus musculus.

Annotated activities:
- Or10g1 acts causally upstream of or within G protein-coupled receptor signaling pathway [PMID 14611657]
- Or10g1 acts causally upstream of or within sensory perception of smell [PMID 14611657]
- Or10g1 has olfactory receptor activity [PMID 14611657]
Other statements:
- Or10g1 (located in membrane) [PMID 14611657]